Text mining of the figure suggests these Mus musculus genes: Bambi, Smad2, Smad3, Smad5, Smad1

Caption: Distinct TGF-β–dependent signaling pathways cause characteristic glomerular changes in DN. TGF-β signaling pathways can be divided into the canonical (activin receptor-like [ALK] 5–mediated) and the alternative (ALK1-mediated) pathways. The canonical pathway has been shown to cause several downstream end points of DN, including mesangial ECM deposition and GBM thickening, but, conspicuously, not albuminuria. Based on a new study by Fan et al. (), the alternative pathway is likely a distinct mediator of TGF-β–induced foot process effacement and albuminuria. Reproduced, in part, from Jefferson et al. ().
Paper: The Missing Link: Studying the Alternative TGF-β Pathway Provides a Unifying Theory for Different Components of Diabetic Nephropathy. Xiaoyi Zheng, et al. Diabetes. 2015 Jun;64(6):1898-1900. PMC4439567, Figure 1
Pathway figure: Distinct TGFB–dependent signaling pathways cause characteristic glomerular changes in DN
